Mercuric Chloride
Callinectes ornatus, Comparative Toxicogenomics Database, MeSH D008627

Effects on cell and tissue processes:
- [Mercuric Chloride co-treated with lead nitrate] results in increased cellular response to osmotic stress, in Gills, Cells, Cultured (PMID 22115908)
- [[Mercuric Chloride co-treated with lead nitrate] results in increased cellular response to osmotic stress] which results in increased negative regulation of cell volume, in Gills, Cells, Cultured (PMID 22115908)
- [Mercuric Chloride co-treated with lead nitrate] results in increased negative regulation of cell volume, in Gills, Cells, Cultured (PMID 22115908)
